Organism: Mus musculus

Ligands in cell-cell communication lists:
1. Aimp1 (Aminoacyl tRNA synthase complex-interacting multifunctional protein 1): listed by NicheNet v1; predicted

Receptor: Rrbp1
Protein name: Ribosome-binding protein 1